fructan degradation locus of Roseburia inulinivorans (PUL0394)
============================================================

Experimentally studied polysaccharide utilization locus (dbCAN-PUL).
Substrate: fructan
Direction: degradation
Organism: Roseburia inulinivorans
Genome: GU591787.1, 20-7392
Loci: ADF57363.1-ADF57368.1
Evidence: microarray
PMID: 20679207
CAZyme families: GH32
Paper: Substrate-driven gene expression in Roseburia inulinivorans: importance of inducible enzymes in the utilization of inulin and starch. 20679207, Proc Natl Acad Sci U S A. 2011 Mar 15;108 Suppl 1:4672-9. doi: 10.1073/pnas.1000091107. Epub 2010 Aug 2.

Roseburia inulinivorans is a recently identified motile representative of the Firmicutes that contributes to butyrate formation from a variety of dietary polysaccharide substrates in the human large intestine. Microarray analysis was used here to investigate substrate-driven gene-expression changes in R. inulinivorans A2-194. A cluster of fructo-oligosaccharide/inulin utilization genes induced during growth on inulin included one encoding a beta-fructofuranosidase protein that was prominent in the proteome of inulin-grown cells. This cluster also included a 6-phosphofructokinase and an ABC transport system, whereas a distinct inulin-induced 1-phosphofructokinase was linked to a fructose-specific phosphoenolpyruvate-dependent sugar phosphotransferase system (PTS II transport enzyme). Real-time PCR analysis showed that the beta-fructofuranosidase and adjacent ABC transport protein showed greatest induction during growth on inulin, whereas the 1-phosphofructokinase enzyme and linked sugar phosphotransferase transport system were most strongly up-regulated during growth on fructose, indicating that these two clusters play distinct roles in the use of inulin. The R. inulinivorans beta-fructofuranosidase was overexpressed in Escherichia coli and shown to hydrolyze fructans ranging from inulin down to sucrose, with greatest activity on fructo-oligosaccharides. Genes induced on starch included the major extracellular alpha-amylase and two distinct alpha-glucanotransferases together with a gene encoding a flagellin protein. The latter response may be concerned with improving bacterial access to insoluble starch particles.

Genes in order:

ADF57363.1, 21-1046 (-): transcription factor, LacI,DBD-SUPERFAMILY + 0036955
ADF57364.1, 1303-2241 (+): transporter, TC 3.A.1.1.10
ADF57365.1, 2254-3150 (+): transporter, TC 3.A.1.1.29
ADF57366.1, 3170-4840 (+): extracellular solute binding protein
beta-fructosidase, 4857-6374 (+): CAZyme, GH32
6-pfk, 6436-7392 (+): signal transduction protein, PfkB